STAM2 (Homo sapiens): relations recorded in Comparative Toxicogenomics Database
Gene-to-gene relations here were derived automatically, often by joining two papers through a shared chemical. They need not mean that one gene acts on the other.

STAM2 has its expression controlled by NOG [PMID 27188386].
STAM2 is affected by (-)-epigallocatechin 3-gallate [PMID 22079256]; Arsenic Trioxide [PMID 24356939]; CGP 52608 [PMID 28238834]; Copper [PMID 20971185]; Lactic Acid [PMID 30851411]; Resveratrol [PMID 23557933]; aflatoxin B1 [PMID 27153756]; aristolochic acid A [PMID 33212167]; benzo[a]pyrene [PMID 22228805, 26238291]; benzo[a]pyrene diol epoxide I [PMID 26238291]; bisphenol A [PMID 33376534]; calcitriol [PMID 16002434]; cobalt dichloride [PMID 19376846]; copper(II) sulfate [PMID 19549813]; cyclosporin A [PMID 20106945, 27989131]; dorsomorphin [PMID 27188386]; doxorubicin [PMID 29803840]; hexachlorocyclohexane [PMID 24356939, 32244031]; hydrogen peroxide [PMID 18951874]; mercury dibromide [PMID 26272509, 27188386]; methyl methanesulfonate [PMID 23649840]; methylmercury chloride [PMID 28001369]; nickel atom [PMID 23195993]; ochratoxin A [PMID 19287073, 24356939]; ozone [PMID 35430440].
STAM2 is affected by panobinostat [PMID 27188386]; paracetamol [PMID 21420995]; phenylmercury acetate [PMID 26272509, 27188386]; potassium chromate [PMID 22079256]; sunitinib [PMID 31533062]; testosterone [PMID 33359661]; theophylline [PMID 18951874]; urethane [PMID 28818685]; valproic acid [PMID 24383497, 24935251, 26272509, 27188386, 28001369].
STAM2 is in a complex with RORA.